carnosol
organism not stated, Comparative Toxicogenomics Database, MeSH C068623

Interactions in context:
- carnosol inhibits the reaction [Tetrachlorodibenzodioxin results in increased activity of AHR protein] (PMID 14646185)
